exchange reaction in an organism that the file does not name
Subsystem of OptFlux repository model iCY1106, a genome-scale metabolic model of an organism that the file does not name. It holds 216 reactions.

Boundary reactions, extracellular, leaves the system: carboxylate; nitrile; heme a; urate;uric acid; Coproporphyrin I; Coumarin; 6-Thiourate; l-histidinol phosphate; l-histidinol; phosphoenolpyruvate; Biotin?; guanine; s-adenosyl-4-methylthio-2-oxobutanoate; chitin; N-Acetyl-D-glucosamine; N-formylkynurenine; raffinose; stachyose; glyoxylate; citrate; chitosan; acetate; acetaldehyde; acetylcholine; Epimelibiose; mannans; 1,3-beta-d-glucan; pyridoxine; nicotinamide; (r)-pantothenate; thiamin; melibiose; ammonia; sulfur; sulfite; mg icon; iron(2+); Urea; starch(n); sucrose; maltose; glycerol; d-mannose; Dextrin; myristate; Palmitic acid; hexadecenoate; octadecanoate; octadecenoate; linoleate; alpha-Linolenic acid; Icosanoic acid; Eicosenoic acid; 8,11,14-Icosatrienoate; arachidonic acid; c204(3); Eicosapentaenoic acid; Docosahexaenoic acid(DHA); c246(3); c245(3); Docosapentaenoic acid; c240; triacylglycerol; 1,2-Diacyl-sn-glycerol; 1-monoglycerides; myo-inositol; 2-Oxosuccinamate; oxaloacetate; d-fructose; D-ribose; (s)-lactate; ethanol; nicotinamide d-ribonucleoside;nicotinamide-beta-riboside; 2-oxoglutarate; carbon dioxide; d-galactose; Melibiitol; d-sorbitol; hydrogen peroxide; D-Arginine; 5-Guanidino-2-oxopentanoate; D-Ornithine; 5-Amino-2-oxopentanoic acid; gamma-l-glutamyl-l-cysteine; adenosine 5'-diphosphate; glutathione; Organic halide; Hydrogen halide; R-S-Glutathione; deoxyguanosine; thymidine; guanosine; inosine; uridine; xanthosine; 5-hydroxyisourate; 5-hydroxy-2-oxo-4-ureido-2,5-dihydro-1H imidazole-5-carboxylate; potassium; s-formylglutathione; formate; copper; sodium; vitamin b2;riboflavin; nicotinate d-ribonucleoside; diphosphate; 2-amino-4-hydroxy-6-(d-erythro-1,2,3-trihydroxypropyl)-7,8-dihydropteridine; (r)-5-diphosphomevalonate; isopentenyl diphosphate; 2-Bromoacetaldehyde; S-(Formylmethyl)glutathione; Hydrobromic acid; Aflatoxin B1-exo-8,9-epoxide; Aflatoxin B1exo-8,9-epoxide-GSH; Aldophosphamide; 4-Glutathionyl cyclophosphamide; Bromobenzene-2,3-oxide; 2,3-Dihydro-2-S-glutathionyl-3-hydroxy bromobenzene; Bromobenzene-3,4-oxide; 3,4-Dihydro-3-hydroxy-4-S-glutathionyl bromobenzene; Benzopyrene-4,5-oxide; 4,5-Dihydro-4-hydroxy-5-S-glutathionyl-benzopyrene; Benzopyrene-7,8-diol; 7,8-Dihydro-7-hydroxy-8-S-glutathionyl-benzopyrene; 2,2-Dichloroacetaldehyde; S-(2,2-Dichloro-1-hydroxy)ethyl glutathione; 1,2-Dibromoethane; Glutathione episulfonium ion; (1S,2R)-Naphthalene 1,2-oxide; (1R)-Glutathionyl-(2R)-hydroxy-1,2-dihydronaphthalene; (1S)-Hydroxy-(2S)-glutathionyl-1,2-dihydronaphthalene; Digalactosyl-diacylglycerol; 1,2-Diacyl-3-beta-D-galactosyl-sn-glycerol; choline; Sphingomyelin; choline phosphate; ceramides; Digalactosylceramide; Galactosylceramide; L-arabinose; cytidine; d-gluconate; nicotinamide d-ribonucleotide; (s)-malate; deoxyribose; 2'-deoxyguanosine 5'-phosphate; deoxythymidine 5'-phosphate; guanosine 5'-phosphate; IMP; uridine 5'-monophosphate; xanthosine 5'-phosphate.
Boundary reactions, extracellular, leaves the system: riboflavin-5-phosphate; nicotinate d-ribonucleotide; cytidine-5'-monophosphate; 6-phospho-d-gluconate; 2-amino-4-hydroxy-6-(erythro-1,2,3-trihydroxypropyl)-dihydropteridine triphosphate; succinate; Galactosylglycerol; Glycogen; gdp-mannose; 4-Nitrophenol; 4-Nitrophenyl phosphate; 1-alpha-D-Galactosyl-myo-inositol; adenine; Dihydrobiopterin; 5,6,7,8-tetrahydrobiopterin; lactose; D-xylose; phosphatidylcholine; phosphatidate; phosphatidylethanolamine; phosphatidylserine; phosphatidylamine; 1-acylglycerophosphocholine; udp-d-galactose; calcium; udpglucose; chitobiose; hydrogencarbonate; fumarate; x; adenosine 5'-monophosphate; d-glycerate; 2'-deoxyadenosine; adenosine 5'-triphosphate; Bis(4-hydroxyphenyl)methane; d-glucono-1,5-lactone 6-phosphate; 2'-deoxyadenosine 5'-phosphate; L-Rhamnose; (S)-Lactaldehyde.
Boundary reactions, extracellular, both ways: d-glucose; orthophosphate; oxygen; nitrate; sulfate; water; H+; l-glutamine; l-glutamate; L-methionine; l-aspartate; L-alanine; l-serine; l-leucine; l-arginine; l-asparagine; l-histidine; l-lysine; l-proline; l-valine; l-cysteine; l-phenylalanine; l-isoleucine; l-tyrosine; glycine; l-threonine; l-tryptophan.